A drug

## Properties
- Formula: C34H50N8O3. 3HCl
- Exact mass: 726.3306
- Mol weight: 728.1954

## Efficacy
- Antineoplastic, Polo-like kinase inhibitor

## Targets
- PLK1

## Pathways of the targets
- Cell cycle (hsa04110)

The drug described above: Volasertib trihydrochloride (USAN)
KEGG drug D10183
Also called: Volasertib hydrochloride (JAN)

## Classification
- Target-based classification of drugs > Protein kinases > Serine/threonine kinases > Other > PLK1

## Comment
- Chemical structure group: DG01417

## Cross-references
- CAS: 946161-17-7
- PubChem: 135626901
- LigandBox: D10183
